PLB1
Organism: Homo sapiens
Protein name: Phospholipase B1, membrane-associated

Receptors in cell-cell communication lists:
- IGDCC4 (Immunoglobulin superfamily DCC subclass member 4): listed by NicheNet v2